Reaction: UDP (MNXM1102128) + 2 H(+) (MNXM1) + an anthocyanidin 3-O-sophoroside (MNXM741726) = UDP-alpha-D-glucose (MNXM1364019) + an anthocyanidin 3-O-beta-D-glucoside (MNXM738235)
Mass and charge balanced.
Compounds:
- UDP (MNXM1102128; chebi:58223), C9H11N2O12P2, charge -3, SMILES O=C1C=CN([C@@H]2O[C@H](COP(=O)([O-])OP(=O)([O-])[O-])[C@@H](O)[C@H]2O)C(=O)N1
- H(+) (MNXM1; mnx:PROTON), H, charge 1, SMILES [H+]
- an anthocyanidin 3-O-sophoroside (MNXM741726; chebi:77946), C27H28O15*2, charge 0, SMILES [*]C1=CC(C2=[O+]C3=C(C=C2O[C@@H]2O[C@H](CO)[C@@H](O)[C@H](O)[C@H]2O[C@@H]2O[C@H](CO)[C@@H](O)[C@H](O)[C@H]2O)C([O-])=CC(O)=C3)=CC([*])=C1O
- UDP-alpha-D-glucose (MNXM1364019; chebi:58885), C15H22N2O17P2, charge -2, SMILES O=C1C=CN([C@@H]2O[C@H](COP(=O)([O-])OP(=O)([O-])O[C@H]3O[C@H](CO)[C@@H](O)[C@H](O)[C@H]3O)[C@@H](O)[C@H]2O)C(=O)N1
- an anthocyanidin 3-O-beta-D-glucoside (MNXM738235; chebi:16307), C21H19O10*2, charge 1, SMILES [*]C1=CC(C2=[O+]C3=C(C=C2O[C@@H]2O[C@H](CO)[C@@H](O)[C@H](O)[C@H]2O)C(O)=CC(O)=C3)=CC([*])=C1O

The same reaction in each source database:
- KEGG: UDP-glucose + Anthocyanidin 3-O-beta-D-glucoside <=> UDP + Anthocyanidin 3-O-sophoroside
- Rhea: an anthocyanidin 3-O-beta-D-glucoside + UDP-alpha-D-glucose = an anthocyanidin 3-O-sophoroside + UDP + 2 H(+)

Names: UDP-alpha-D-glucose:anthocyanidin-3-O-glucoside 2''-O-glucosyltransferase; anthocyanidin 3-O-glucoside 2''-O-glucosyltransferase
EC numbers: 2.4.1.297 (anthocyanidin 3-O-glucoside 2''-O-glucosyltransferase)
Source identifiers: KEGG R10263, Rhea 35419
MetaNetX MNXR152558
